Glycine biosynthesis in Limosilactobacillus reuteri subsp. reuteri (strain JCM 1112) (Lactobacillus reuteri)

Class: Amino-acid biosynthesis

Sub-pathway: glycine from L-serine
Step 1 of 1: Serine hydroxymethyltransferase, gene glyA (LAR_0445), UniProt B2G679, EC 2.1.2.1
  (6R)-5,10-methylene-5,6,7,8-tetrahydrofolate + glycine + H2O = (6S)-5,6,7,8-tetrahydrofolate + L-serine [RHEA:15481]
  Cofactors: pyridoxal 5'-phosphate
  Location: Cytoplasm
  Evidence for the pathway: by sequence model
